Ganglioside GP1c alpha(t18:0)
=============================

SwissLipids class SLM:000758568.
Synonyms: N-acetyl-alpha-neuraminosyl-(2->3)-beta-D-galactosyl-(1->3)-[N-acetyl-alpha-neuraminosyl-(2->6)]-N-acetyl-beta-D-galactosaminyl-(1->4)-[N-acetyl-alpha-neuraminosyl-(2->8)-N-acetyl-alpha-neuraminosyl-(2->8)-N-acetyl-alpha-neuraminosyl-(2->3)]-beta-D-galactosyl-(1->4)-beta-D-glucosyl-(1<->1')-ceramide(t18:0)(5-)
Parent class: Ganglioside GP1c alpha
Formula: C100H161N7O64R
SMILES: [C@]1(O[C@]([C@@H]([C@H](C1)O)NC(C)=O)([C@@H]([C@H](O)CO)O)[H])(O[C@H]2[C@H]([C@H](O[C@H]([C@@H]2O)O[C@@H]3[C@H]([C@H](O[C@@H]4[C@H](O[C@]5(O[C@]([C@@H]([C@H](C5)O)NC(C)=O)([C@@H]([C@H](O[C@]6(O[C@]([C@@H]([C@H](C6)O)NC(C)=O)([C@@H]([C@@H](CO)O[C@]7(O[C@]([C@@H]([C@H](C7)O)NC(C)=O)([C@@H]([C@@H](CO)O)O)[H])C(=O)[O-])O)[H])C(=O)[O-])CO)O)[H])C([O-])=O)[C@H]([C@H](O[C@@H]8[C@H](O[C@@H](OC[C@@H]([C@@H]([C@@H](CCCCCCCCCCCCCC)O)O)NC(=O)*)[C@@H]([C@H]8O)O)CO)O[C@@H]4CO)O)O[C@H](CO[C@]9(O[C@]([C@@H]([C@H](C9)O)NC(C)=O)([C@@H]([C@@H](CO)O)O)[H])C(=O)[O-])[C@@H]3O)NC(C)=O)CO)O)C([O-])=O
ChEBI: CHEBI:141704
Lipid structures in the class: 85